CueR - Rhodospirillales
Rhodospirillales, RegPrecise 3

Biological process: Copper resistance
Effector: Copper ion, (Cu+)
Regulator family: MerR
Regulator type: Transcription factor
Regulation mode: activator (repressor)
Genomes: Azospirillum sp. B510 (2 genes); Magnetospirillum magnetotacticum MS-1 (5 genes); Magnetospirillum magneticum AMB-1 (3 genes)
Most common sites: ACCTTCCAGCGGCTGGAAGCC, ACCTTCCCATTGTAGGAAGCC, ACCTTCCCACCATGGGAACGA, ACCTTCCATCGGCTGGAAGGT, ACCTTCCAGTGACTGGAAGGT, ACCTTCCATGGGCTGGAAGGT

Regulated gene orthologs, most conserved first:
- copA (Copper-translocating P-type ATPase (EC 3.6.3.4)): 3 of 3 genomes (AZL_a03850, Magn03009759, amb1807)
- cueR (Copper-responsive transcriptional regulator, MerR family): 3 of 3 genomes (AZL_a03860, Magn03009758, amb1808)
- copZ (Copper chaperone): 2 of 3 genomes (Magn03009756, amb1810)
- copA2 (Copper-translocating P-type ATPase (EC 3.6.3.4)): 1 of 3 genomes (Magn03006556)
- copZ2 (Copper chaperone): 1 of 3 genomes (Magn03006555)
